Mir147: innate immunity interactions
Curated in InnateDB. Organism: Mus musculus.

- Rela interacts with Mir147 (physical association; Mir147 dna). chromatin immunoprecipitation assays, macrophage, ascites, PMID 19721002
- Stat1 interacts with Mir147 (physical association; Mir147 dna). chromatin immunoprecipitation assays, macrophage, ascites, PMID 19721002